MFS transporter, DHA1 family, quinolone resistance protein
KEGG ortholog K19576
Symbol: norA

## Functional classification
KEGG Orthology (KO) > Brite Hierarchies > Protein families: signaling and cellular processes > Transporters
Transporters > Major facilitator superfamily (MFS) > Drug transporters > Drug:H+ antiporter-1 (12 spanner) (DHA1) family

## Cross-references
COG: COG2814
TC: 2.A.1.2.10

## References
Ng EY et al. Quinolone resistance mediated by norA: physiologic characterization and relationship to flqB, a quinolone resistance locus on the Staphylococcus aureus chromosome. Antimicrob Agents Chemother 38:1345-55 (1994) PMID:8092836
Ohshita Y et al. A point mutation in norA gene is responsible for quinolone resistance in Staphylococcus aureus. Biochem Biophys Res Commun 172:1028-34 (1990) PMID:2173911
